L-4-Hydroxyglutamatesemialdehyde (cpd03530) in ModelSEED biochemistry

formula C5H9NO4, charge 0, mass 147.0; SMILES [NH3+][C@@H](C[C@@H](O)C=O)C(=O)[O-]; InChIKey XCXUZPXOFFRGGP-DMTCNVIQSA-N

Synonyms: (2S,4R)-2-amino-4-hydroxy-5-oxopentanoate; (2S,4R)-2-ammonio-4-hydroxy-5-oxopentanoate; (2S,4R)-2-azaniumyl-4-hydroxy-5-oxopentanoate; 4-hydroxyglutamate semialdehyde; L-4-Hydroxyglutamate semialdehyde; L-4-hydroxyglutamate semialdehyde

KEGG C05938; MetaCyc L-4-HYDROXYGLUTAMATE_SEMIALDEHYDE; ChEBI 62637; BiGG 4hglusa

Formed in:
- H2O + H+ + 3-Hydroxy-L-1-pyrroline-5-carboxylate <=> L-4-Hydroxyglutamatesemialdehyde (rxn03070)
- L-4-Hydroxyglutamatesemialdehyde [inside] <=> L-4-Hydroxyglutamatesemialdehyde [outside] (rxn32313)
Consumed in:
- H2O + NAD + L-4-Hydroxyglutamatesemialdehyde => NADH + 2 H+ + 4-Hydroxy-L-glutamate (rxn03424, EC 1.5.1.12, 1.5.99.8)
- H2O + NADH + L-4-Hydroxyglutamatesemialdehyde => NAD + 4 H+ + 4-Hydroxy-L-glutamate (rxn06840, EC 1.5.1.12, 1.5.99.8)
- H2O + NAD + L-4-Hydroxyglutamatesemialdehyde => NADH + 2 H+ + L-erythro-4-Hydroxyglutamate (rxn30330, EC 1.5.1.12)